# robo2
Organism: Drosophila melanogaster

Ligands in cell-cell communication lists:
NetB (Netrin-B): listed by FlyPhoneDB2; other; moderate rank; prediction
sli (Protein slit): listed by FlyPhoneDB2; Slit-Robo signaling pathway; high rank; annotation